UMP biosynthesis via salvage pathway in Glaesserella parasuis serovar 5 (strain SH0165) (Haemophilus parasuis)

Class: Pyrimidine metabolism

Sub-pathway: UMP from uracil
Step 1 of 1: Uracil phosphoribosyltransferase, gene upp (HAPS_1015), UniProt B8F5N2, EC 2.4.2.9
  UMP + diphosphate = 5-phospho-alpha-D-ribose 1-diphosphate + uracil [RHEA:13017]
  Cofactors: Mg(2+)
  Regulation: Allosterically activated by GTP.
  Evidence for the pathway: by sequence model
